One subsystem of OptFlux repository model iLB1027, a genome-scale metabolic model of an organism that the file does not name: 1 reaction.
The model file names no subsystems; reactions are grouped by the subsystem or pathway that their identifiers have in BiGG, VMH, KEGG or MetaCyc, so a group may be only a fragment of its pathway.

reaction | equation | compartment | EC | gene rule | PMID
Biomass equation for model testing | 0.037 Biomass: RNA [cytoplasm] + 0.023 biomass: chlorophylls and pigments [chloroplast] + 0.343 biomass: proteins and amino acids [cytoplasm] + 0.005 Biomass: DNA [cytoplasm] + 0.215 biomass: carbohydrates [cytoplasm] + 0.052 Biomass: Triacylglycerides [cytoplasm] + 0.325 Biomass: membrane lipids [cytoplasm] -> biomass: total [cytoplasm] | several | - | - | -

Subsystem: Modeling: Biomass